A KEGG ortholog group

## Reactions catalysed
- Coenzyme B + Coenzyme M + 2 Coenzyme F420 + 2 Reduced ferredoxin + 2 H+ <=> Coenzyme M 7-mercaptoheptanoylthreonine-phosphate heterodisulfide + 2 Reduced coenzyme F420 + 2 Oxidized ferredoxin (R11928)
- Coenzyme B + Coenzyme M + 2 Oxidized ferredoxin <=> Coenzyme M 7-mercaptoheptanoylthreonine-phosphate heterodisulfide + 2 Reduced ferredoxin + 2 H+ (R11931)
- Coenzyme B + Coenzyme M + 2 Reduced ferredoxin + 2 H+ <=> Coenzyme M 7-mercaptoheptanoylthreonine-phosphate heterodisulfide + 2 Oxidized ferredoxin + 2 Hydrogen (R11943)
- Coenzyme B + Coenzyme M + 2 Reduced ferredoxin + 2 CO2 + 2 H+ <=> Coenzyme M 7-mercaptoheptanoylthreonine-phosphate heterodisulfide + 2 Oxidized ferredoxin + 2 Formate (R11944)

## Pathways
- Methane metabolism (map00680)
- Metabolic pathways (map01100)
- Microbial metabolism in diverse environments (map01120)
- Carbon metabolism (map01200)

## Modules
- Methanogenesis, methanol => methane (M00356)
- Methanogenesis, acetate => methane (M00357)
- Methanogenesis, methylamine/dimethylamine/trimethylamine => methane (M00563)
- Methanogenesis, CO2 => methane (M00567)

## Functional classification
- Enzymes > 1. Oxidoreductases > 1.8  Acting on a sulfur group of donors > 1.8.7  With an iron-sulfur protein as acceptor > 1.8.7.3  ferredoxin:CoB-CoM heterodisulfide reductase
- Enzymes > 1. Oxidoreductases > 1.8  Acting on a sulfur group of donors > 1.8.98  With other, known, physiological acceptors > 1.8.98.4  coenzyme F420:CoB-CoM heterodisulfide,ferredoxin reductase
- Enzymes > 1. Oxidoreductases > 1.8  Acting on a sulfur group of donors > 1.8.98  With other, known, physiological acceptors > 1.8.98.5  H2:CoB-CoM heterodisulfide,ferredoxin reductase
- Enzymes > 1. Oxidoreductases > 1.8  Acting on a sulfur group of donors > 1.8.98  With other, known, physiological acceptors > 1.8.98.6  formate:CoB-CoM heterodisulfide,ferredoxin reductase

This ortholog is heterodisulfide reductase subunit A2.
KEGG ortholog K03388
Symbol: hdrA2
EC: 1.8.7.3, 1.8.98.4, 1.8.98.5, 1.8.98.6

## Cross-references
- COG: COG1148

## References
- Hedderich R et al. Purification and properties of heterodisulfide reductase from Methanobacterium thermoautotrophicum (strain Marburg). Eur J Biochem 193:255-61 (1990) PMID:2121478
- Setzke E et al. H2: heterodisulfide oxidoreductase complex from Methanobacterium thermoautotrophicum. Composition and properties. Eur J Biochem 220:139-48 (1994) PMID:8119281
- Mander GJ et al. Two distinct heterodisulfide reductase-like enzymes in the sulfate-reducing archaeon Archaeoglobus profundus. Eur J Biochem 271:1106-16 (2004) doi:10.1111/j.1432-1033.2004.04013.x
